EC 1.14.14.38: valine N-monooxygenase (BRENDA)
Reaction: L-valine + 2 [reduced NADPH-hemoprotein reductase] + 2 O2 = (E)-2-methylpropanal oxime + 2 [oxidized NADPH-hemoprotein reductase] + CO2 + 3 H2O
Class: Oxidoreductases > Acting on paired donors, with incorporation or reduction of molecular oxygen > With reduced flavin or flavoprotein as one donor, and incorporation of one atom of oxygen into the other donor
Synonyms: CYP79D1, CYP79D2, CYP79D3, CYP79D4, N-hydroxylating cytochrome P450, valine N-monooxygenase
MetaCyc pathways: linamarin biosynthesis; lotaustralin biosynthesis
KEGG pathways: Biosynthesis of secondary metabolites; Glucosinolate biosynthesis

Andersen, M.D.; Busk, P.K.; Svendsen, I.; Moller, B.L. Cytochromes P-450 from cassava (Manihot esculenta Crantz) catalyzing the first steps in the biosynthesis of the cyanogenic glucosides linamarin and lotaustralin: Cloning, functional expression in Pichia pastoris, and substrate specificity of the isolated recombinant enzymes (2000), J. Biol. Chem., 275, 1966-1975.
Organisms: Manihot esculenta
Protein: CYP79D2 (Q9M7B7), CYP79D1 (Q9M7B8)
Substrates and products: L-isoleucine + 2 [reduced NADPH-hemoprotein reductase] + 2 O2 -> (1E,2S)-2-methylbutanal oxime + 2 [oxidized NADPH-hemoprotein reductase] + CO2 + 3 H2O; L-isoleucine + 2 [reduced NADPH-hemoprotein reductase] + 2 O2 -> (1E,2S)-2-methylbutanal oxime + 2 [oxidized NADPH-hemoprotein reductase] + CO2 + 3 H2O (under saturating substrate conditions CYP79D1 has a higher conversion rate using L-valine as substrate. The conversion rate of L-isoleucine is approximately 60% of that observed for L-valine, consistent with higher accumulation of linamarin compared with lotaustralin in vivo in cassava); L-valine + 2 O2 + 2 [reduced NADPH-hemoprotein reductase] -> (E)-2-methylpropanal oxime + 2 [oxidized NADPH-hemoprotein reductase] + CO2 + 3 H2O (product: overall reaction); L-valine + 2 [reduced NADPH-hemoprotein reductase] + 2 O2 -> (E)-2-methylpropanal oxime + 2 [oxidized NADPH-hemoprotein reductase] + CO2 + 3 H2O; L-valine + 2 [reduced NADPH-hemoprotein reductase] + 2 O2 -> (E)-2-methylpropanal oxime + 2 [oxidized NADPH-hemoprotein reductase] + CO2 + 3 H2O (under saturating substrate conditions CYP79D1 has a higher conversion rate using L-valine as substrate. The conversion rate of L-isoleucine is approximately 60% of that observed for L-valine, consistent with higher accumulation of linamarin compared with lotaustralin in vivo in cassava); no substrate: L-leucine, L-phenylalanine, L-tyrosine. The observed substrate specificity corresponds with the in vivo presence of only L-valine- and L-isoleucine-derived cyanogenic glucosides in cassava; enzyme additionally acts on L-isoleucine, reaction of EC 1.14.14.39. The conversion rate of L-isoleucine is approximately 60% of that observed for L-valine. No substrates: D-valine, D-isoleucine, L-leucine, L-phenylalanine, or L-tyrosine; enzyme additionally acts on L-valine, reaction of EC 1.14.14.38. No substrates: D-valine, D-isoleucine, L-leucine, L-phenylalanine, or L-tyrosine
Inhibitors (-): diphenyleneiodonium chloride
KM: 1.3 mM for L-isoleucine (pH 7.9, 30°C); 2.2 mM for L-valine (pH 7.9, 30°C)
kcat: 0.103 s-1 for L-isoleucine (pH 7.9, 30°C); 0.16 s-1 for L-valine (pH 7.9, 30°C); 0.162 s-1 for L-valine (pH 7.9, 30°C)
kcat/KM: 0.074 mM-1 s-1 for L-valine (pH 7.9, 30°C); 0.1 mM-1 s-1 for L-isoleucine (pH 7.9, 30°C)
Function: physiological function (bifunctional enzyme, metabolizes L-valine as well as L-isoleucine, i.e. activities of EC 1.14.14.38 and 1.14.14.39, consistent with the cooccurrence of linamarin and lotaustralin in cassava); physiological function (bifunctional enzyme, metabolizes L-valine as well as L-isoleucine, i.e. activities of EC 1.14.14.38 and 1.14.14.39, consistent with the cooccurrence of linamarin and lotaustralin in cassava. CYP79D1 has a higher kcat value with L-valine as substrate than with L-isoleucine, which is consistent with linamarin being the major cyanogenic glucoside in cassava)
Localisation: microsome
Source tissue: leaf
Post-translational modification: glycoprotein (glycosylation of the asparagine residues at the N-terminus); glycoprotein (recombinant protein expressed in Pichia pastoris is glycosylated)
Subunits: x * 62000, SDS-PAGE and calculated; x * 61200, calculated, x * 62000, SDS-PAGE
Molecular weight: 61200 Da; 62000 Da (x * 62000, SDS-PAGE and calculated)
pH optimum: 7.9 (assay at)
Temperature optimum: 30 °C (assay at)
Cloning: expression in Pichia pastoris
Purification: recombinant enzyme, reconstitution in lipid micelles
Names used: CYP79D1; CYP79D2; N-hydroxylating cytochrome P450; valine N-monooxygenase

Siritunga, D.; Sayre, R. Engineering cyanogen synthesis and turnover in cassava (Manihot esculenta) (2004), Plant Mol. Biol., 56, 661-669.
Organisms: Manihot esculenta
Protein: CYP79D2 (Q9M7B7), CYP79D1 (Q9M7B8) (CYP79D2 (Q9M7B7): isoform CYP79D2; CYP79D1 (Q9M7B8): isoform CYP79D1)
Function: physiological function (transgenic plants in which the expression of CYP79D1/CYP79D2 genes is selectively inhibited in leaves by antisense expression of CYP79D1/D2 gene fragments have 60-94% reduced linamarin leaf levels. These plants also have a greater than a 99% reduction in root linamarin content. Transgenic plants in which the CYP79D1/D2 transcripts are reduced to non-detectable levels in roots have normal root linamarin levels. Linamarin synthesized in leaves is transported to the roots and accounts for nearly all of the root linamarin content. Transgenic plants having reduced leaf and root linamarin content are unable to grow in the absence of NH3); physiological function (transgenic plants in which the expression of CYP79D1/D2 genes is selectively inhibited in leaves by antisense expression of CYP79D1/D2 gene fragments have 60-94% reduced linamarin leaf levels. These plants also have a greater than a 99% reduction in root linamarin content. Transgenic plants in which the CYP79D1/D2 transcripts are reduced to non-detectable levels in roots have normal root linamarin levels. Linamarin synthesized in leaves is transported to the roots and accounts for nearly all of the root linamarin content. Transgenic plants having reduced leaf and root linamarin content are unable to grow in the absence of NH3)

Mikkelsen, M.D.; Halkier, B.A. Metabolic engineering of valine- and isoleucine-derived glucosinolates in Arabidopsis expressing CYP79D2 from Cassava (2003), Plant Physiol., 131, 773-779.
Organisms: Manihot esculenta
Protein: CYP79D2 (Q9M7B7) (isoform CYP79D2)
Variants: expression of CYP79D2 from cassava in Arabidopsis thaliana results in the production of valine- and isoleucine-derived glucosinolates not normally found in this ecotype. The transgenic lines show no morphological phenotype, and the level of endogenous glucosinolates is not affected. The novel glucosinolates constitute up to 35% of the total glucosinolate content in mature rosette leaves and up to 48% in old leaves. At increased concentrations of these glucosinolates, the proportion of Val-derived glucosinolates decreases. As the isothiocyanates produced from the Val- and isoleucine-derived glucosinolates are volatile, metabolically engineered plants producing these glucosinolates have acquired novel properties with great potential for improvement of resistance to herbivorous insects and for biofumigation
Cloning: expression in Arabidopsis thaliana
Application: agriculture (expression of CYP79D2 from cassava in Arabidopsis thaliana results in the production of valine- and isoleucine-derived glucosinolates not normally found in this ecotype. The transgenic lines show no morphological phenotype, and the level of endogenous glucosinolates is not affected. The novel glucosinolates constitute up to 35% of the total glucosinolate content in mature rosette leaves and up to 48% in old leaves. At increased concentrations of these glucosinolates, the proportion of Val-derived glucosinolates decreases. As the isothiocyanates produced from the Val- and isoleucine-derived glucosinolates are volatile, metabolically engineered plants producing these glucosinolates have acquired novel properties with great potential for improvement of resistance to herbivorous insects and for biofumigation)

Forslund, K.; Morant, M.; Jorgensen, B.; Olsen, C.E.; Asamizu, E.; Sato, S.; Tabata, S.; Bak, S. Biosynthesis of the nitrile glucosides rhodiocyanoside A and D and the cyanogenic glucosides lotaustralin and linamarin in Lotus japonicus (2004), Plant Physiol., 135, 71-84.
Organisms: Lotus japonicus, Manihot esculenta
Protein: CYP79D4 (Q6J540), CYP79D3 (Q6J541) (CYP79D4 (Q6J540): cf. EC 1.14.14.38; CYP79D3 (Q6J541): cf. EC 1.14.14.38) [Lotus japonicus]; CYP79D2 (Q9M7B7) (isoform CYP79D2) [Manihot esculenta]
Substrates and products: L-isoleucine + 2 [reduced NADPH-hemoprotein reductase] + 2 O2 -> (1E,2S)-2-methylbutanal oxime + 2 [oxidized NADPH-hemoprotein reductase] + CO2 + 3 H2O [Manihot esculenta]; L-valine + 2 O2 + 2 [reduced NADPH-hemoprotein reductase] -> (E)-2-methylpropanal oxime + 2 [oxidized NADPH-hemoprotein reductase] + CO2 + 3 H2O [Lotus japonicus]; L-valine + 2 O2 + 2 [reduced NADPH-hemoprotein reductase] -> (E)-2-methylpropanal oxime + 2 [oxidized NADPH-hemoprotein reductase] + CO2 + 3 H2O (product: overall reaction) [Lotus japonicus]; L-valine + 2 [reduced NADPH-hemoprotein reductase] + 2 O2 -> (E)-2-methylpropanal oxime + 2 [oxidized NADPH-hemoprotein reductase] + CO2 + 3 H2O [Manihot esculenta]; enzyme additionally acts on L-isoleucine, reaction of EC 1.14.14.39, the catalytic efficiency (Kcat/Km) being 6fold higher with L-Ile than with L-Val as substrate. No substrates: L-Tyr, L-Phe, L-Leu, L-Trp, L-Met, and L-Pro [Lotus japonicus]
KM: 1.7 mM for L-valine (pH 7.5, 28°C) [Lotus japonicus]; 2.6 mM for L-valine (pH 7.5, 28°C) [Lotus japonicus]
kcat: 0.83 s-1 for L-valine (pH 7.5, 28°C) [Lotus japonicus]; 1.23 s-1 for L-valine (pH 7.5, 28°C) [Lotus japonicus]
kcat/KM: 0.32 mM-1 s-1 for L-valine (pH 7.5, 28°C) [Lotus japonicus]; 0.43 mM-1 s-1 for L-valine (pH 7.5, 28°C) [Lotus japonicus]
Function: physiological function (in Lotus japonicus expressing Manihot esculenta CYP79D2, the the cyanide potential is approximately twice as high as in wild-type plants. While thelinamarin content is increased approximately 20fold, the lotaustralin content is only slightly increased. The ratio of rhodiocyanoside A and D to lotaustralin is unaltered in leaves. In roots expressing cassava CYP79D2, linamarin and lotaustralin can be detected although in much smaller quantities than in green tissue) [Manihot esculenta]; physiological function (enzyme catalyzes the conversion of Val and Ile to the corresponding aldoximes in biosynthesis of cyanogenic glucosides and nitrile glucosides in Lotus japonicus. Recombinantly expressed isoforms CYP79D3 and CYP79D4 in yeast cells show higher catalytic efficiency with L-Ile as substrate than with L-Val, in agreement with lotaustralin and rhodiocyanoside A and D being the major cyanogenic and nitrile glucosides in Lotus japonicus) [Lotus japonicus]
Localisation: microsome [Manihot esculenta]
Source tissue: aerial part (exclusively expressed in aerial parts) [Lotus japonicus]; root [Manihot esculenta]; root (exclusively expressed in root) [Lotus japonicus]
Cloning: expression in Lotus japonicus [Manihot esculenta]; expression in Saccharomyces cerevisiae [Lotus japonicus]
Names used: CYP79D3 [Lotus japonicus]; CYP79D4 [Lotus japonicus]; N-hydroxylating cytochrome P450 [Manihot esculenta]

Jorgensen, K.; Bak, S.; Busk, P.K.; Sorensen, C.; Olsen, C.E.; Puonti-Kaerlas, J.; Moller, B.L. Cassava plants with a depleted cyanogenic glucoside content in leaves and tubers. Distribution of cyanogenic glucosides, their site of synthesis and transport, and blockage of the biosynthesis by RNA interference technology (2005), Plant Physiol., 139, 363-374.
Organisms: Manihot esculenta, Manihot esculenta MCol22
Protein: CYP79D2 (Q9M7B7), CYP79D1 (Q9M7B8) (CYP79D2 (Q9M7B7): isoform CYP79D2; MCol22; CYP79D1 (Q9M7B8): isoform CYP79D1; MCol22) [Manihot esculenta, Manihot esculenta MCol22]
Function: physiological function (CYP79D1 and CYP79D2 are the two paralogous genes encoding the first committed enzymes in linamarin and lotaustralin synthesis. Blocking expression by RNA interference results in lines with acyanogenic leaves. Only a few of these lines are depleted with respect to cyanogenic glucoside content in tubers. Cyanogenic glucosides are synthesized in the shoot apex and transported to the root, resulting in a negative concentration gradient basipetal in the plant with the concentration of cyanogenic glucosides being highest in the shoot apex and the petiole of the first unfolded leaf) [Manihot esculenta]
Source tissue: endodermis (in young petioles, preferential expression in the epidermis, in the two first cortex cell layers, and in the endodermis together with pericycle cells and specific parenchymatic cells around the laticifers) [Manihot esculenta]; epidermis (in young petioles, preferential expression in the epidermis, in the two first cortex cell layers, and in the endodermis together with pericycle cells and specific parenchymatic cells around the laticifers) [Manihot esculenta]; leaf (preferential expression in leaf mesophyll cells positioned adjacent to the epidermis) [Manihot esculenta]; petiole (in young petioles, preferential expression in the epidermis, in the two first cortex cell layers, and in the endodermis together with pericycle cells and specific parenchymatic cells around the laticifers) [Manihot esculenta]

Kannangara, R.; Motawia, M.S.; Hansen, N.K.; Paquette, S.M.; Olsen, C.E.; Moller, B.L.; Jorgensen, K. Characterization and expression profile of two UDP-glucosyltransferases, UGT85K4 and UGT85K5, catalyzing the last step in cyanogenic glucoside biosynthesis in cassava (2011), Plant J., 68, 287-301.
Organisms: Manihot esculenta
Protein: CYP79D2 (Q9M7B7), CYP79D1 (Q9M7B8) (CYP79D2 (Q9M7B7): isoform CYP79D2; cassava; CYP79D1 (Q9M7B8): isoform CYP79D1; cassava)
Natural substrates and products: L-isoleucine + O2 + NADPH + H+ -> (Z)-2-methylbutanal oxime + NADP+ + CO2 + H2O; L-valine + O2 + NADPH + H+ -> (Z)-2-methylpropanal oxime + NADP+ + CO2 + H2O
Source tissue: leaf (blades and petioles of young leaves)
Names used: CYP79D1 (isoform); CYP79D2 (isoform)